adenosine 5'-monophosphate(2-)
Type: small molecule
Organism: Homo sapiens
Identifier: ChEBI:456215

Curated causal relations that act on it:
AACS (Acetoacetyl-CoA synthetase) up-regulates the quantity of adenosine 5'-monophosphate(2-) (small molecule) by chemical modification.
  Evidence (PMID 37356666; Homo sapiens): Acetoacetyl-CoA synthetase (AACS) is the key enzyme in the anabolic utilization of ketone bodies (KBs) for denovo lipid synthesis, a process that bypasses citrate and ATP citrate lyase. Acetoacetyl-CoA (AcAc-CoA) synthetase (AACS) (AcAc-CoA ligase, Enzyme Commission no.: 6.2.1.16) is a cytosolic lipogenic enzyme found in many tissues involved in lipid synthesis (1, 2, 3, 4, 5, 6, 7, 8, 9, 10, 11). It catalyzes the coupling of acetoacetate (AcAc), one of the ketone bodies (KBs), to CoA in the reaction shown below to produce cytosolic AcAc-CoA.